# Toll-like receptor 1 (gene TLR1, UniProt Q15399, HMDBP12415); also called Toll/interleukin-1 receptor-like protein, TIL

Organism: Homo sapiens
Specific function: Participates in the innate immune response to microbial agents. Specifically recognizes diacylated and triacylated lipopeptides. Cooperates with TLR2 to mediate the innate immune response to bacterial lipoproteins or lipopeptides (PubMed:21078852). Forms the activation cluster TLR2:TLR1:CD14 in response to triacylated lipopeptides, this cluster triggers signaling from the cell surface and subsequently is targeted to the Golgi in a lipid-raft dependent pathway (PubMed:16880211). Acts via MYD88 and TRAF6, leading to NF-kappa-B activation, cytokine secretion and the inflammatory response.
Domains: LRRCT; (PF01463), TIR (PF01582), LRR_8 (PF13855)

## Pathways
Toll-like receptor signaling pathway (map04620); Tuberculosis (map05152)

## Gene Ontology
Biological process: innate immune response; inflammatory response; signal transduction; immune response; MyD88-dependent toll-like receptor signaling pathway; toll-like receptor 1 signaling pathway; positive regulation of tumor necrosis factor production; macrophage activation; toll-like receptor signaling pathway; cell activation; cellular response to bacterial lipopeptide; microglial cell activation; positive regulation of interleukin-6 production; cellular response to triacyl bacterial lipopeptide; detection of triacyl bacterial lipopeptide; positive regulation of interleukin-8 production; toll-like receptor TLR1:TLR2 signaling pathway; positive regulation of toll-like receptor 2 signaling pathway
Cellular component: plasma membrane; membrane; integral to plasma membrane; membrane raft; Golgi apparatus; phagocytic vesicle membrane; Toll-like receptor 1-Toll-like receptor 2 protein complex
Molecular function: identical protein binding; transmembrane signaling receptor activity; NAD(P)+ nucleosidase activity; NAD+ nucleotidase, cyclic ADP-ribose generating; signaling receptor activity; lipopeptide binding; Toll-like receptor 2 binding

## References
PMID 19159218, PMID 15489334, PMID 11230166, PMID 15340161, PMID 7584026, PMID 9435236, PMID 18810425, PMID 11081518, PMID 19924287, PMID 16880211, PMID 21618349, PMID 21078852, PMID 17889651, PMID 17548585, PMID 19456232